hsa-miR-2277-3p
Homo sapiens, DIANA-TarBase

Experimentally supported targets (24):
- ASXL2 (ASXL transcriptional regulator 2)
- ATP1B3 (ATPase Na+/K+ transporting subunit beta 3)
- ATXN1L (ataxin 1 like)
- BACH1 (BTB domain and CNC homolog 1)
- CCNB1 (cyclin B1)
- CRYBG1 (crystallin beta-gamma domain containing 1)
- CYB561D1 (cytochrome b561 family member D1)
- EIF4ENIF1 (eukaryotic translation initiation factor 4E nuclear import factor 1)
- IFIT1 (interferon induced protein with tetratricopeptide repeats 1)
- LAPTM4A (lysosomal protein transmembrane 4 alpha)
- MCRIP2 (MAPK regulated corepressor interacting protein 2)
- MEN1 (menin 1)
- MYBL2 (MYB proto-oncogene like 2)
- NLGN4Y (neuroligin 4 Y-linked)
- OMA1 (OMA1 zinc metallopeptidase)
- PPP1R15B (protein phosphatase 1 regulatory subunit 15B)
- PSEN1 (presenilin 1)
- PTBP3 (polypyrimidine tract binding protein 3)
- RCC2 (regulator of chromosome condensation 2)
- RFTN1 (raftlin, lipid raft linker 1)
- SNTB2 (syntrophin beta 2)
- TAOK1 (TAO kinase 1)
- THAP3 (THAP domain containing 3)
- ZBTB37 (zinc finger and BTB domain containing 37)
